Coenzyme A biosynthesis in Yersinia pseudotuberculosis serotype O:3 (strain YPIII)

Class: Cofactor biosynthesis

Sub-pathway: CoA from (R)-pantothenate
Step 1 of 5: Pantothenate kinase, gene coaA (YPK_0328), UniProt B1JJI8, EC 2.7.1.33
  (R)-pantothenate + ATP = (R)-4'-phosphopantothenate + ADP + H(+) [RHEA:16373]
  Location: Cytoplasm
  Evidence for the pathway: by sequence model
Step 4 of 5: Phosphopantetheine adenylyltransferase, gene coaD (YPK_4151), UniProt B1JQW9, EC 2.7.7.3
  (R)-4'-phosphopantetheine + ATP + H(+) = 3'-dephospho-CoA + diphosphate [RHEA:19801]
  Cofactors: Mg(2+)
  Location: Cytoplasm
  Evidence for the pathway: by sequence model
